Organism: Homo sapiens
Source: CollecTRI2
Regulator class: DNA-binding transcription factor
Content: signed links from curated resources and from text mining of abstracts (ExTRI2); counts in brackets are statements of an increase or a decrease

Activated targets (1):
- NTF3 (neurotrophin 3): TRRUST; PMID 19247725

Regulator: ZNF175 (zinc finger protein 175)
